Automatic matches of the figure's words to Homo sapiens gene names (unchecked): SLC7A11, G6PD, KEAP1, TXNRD1

Caption: Disulfidptosis-inducing strategies in cancer therapy. (A) Glucose transport inhibition: pharmacological blockade of GLUTs using BAY-876 or KL-11743 suppresses glucose uptake and PPP flux, thereby inducing robust disulfidptosis and inhibiting tumor growth in KEAP1-mutant lung cancers (which exhibit constitutively active NRF2 and aberrant expression of SLC7A11); (B) Redox system inhibition: TXNRD1 converts cystine to cysteine. Inhibition of TXNRD1 by Auranofin is sufficient to trigger disulfidptosis in cells with high SLC7A11 expression. When combined with glucose starvation, this approach also sensitizes cells with intermediate SLC7A11 levels to disulfidptotic cell death; (C) Other combination strategies: co-treatment with BAY-876 or KL-11743 and agents that modulate ER stress or elevate oxidative stress effectively promotes disulfidptosis and suppresses tumor growth; (D) Nanomaterial-based strategies: nanomaterial-based therapeutics targeting glucose metabolism impair PPP-derived NADPH generation, thereby lowering reducing capacity and driving disulfidptosis. Created in BioRender. GLUTs: glucose transporters; PPP: pentose phosphate pathway; KEAP1: kelch-like ECH-associated protein 1; SLC7A11: solute carrier family 7 member 1; TXNRD1: Thioredoxin reductase 1; ER: endoplasmic reticulum; NADPH: reduced nicotinamide adenine dinucleotide phosphate
Paper: Disulfidptosis and its emerging relevance in cancer and immunity. Qidong Li, et al. Ferroptosis Oxid Stress. 2025;1(NA). PMC12879491, F3
Pathway figure: Disulfidptosis-inducing strategies in cancer therapy
